CCDC115: innate immunity interactions
Curated in InnateDB. Organism: Homo sapiens.

APP interacts with CCDC115 (physical association). protein array, PMID 21832049